Dipyridamole
Bos taurus, Comparative Toxicogenomics Database, MeSH D004176

Effects on cell and tissue processes:
- Dipyridamole inhibits the reaction [Adenosine Triphosphate results in increased apoptotic DNA fragmentation], in Pulmonary Artery, Endothelial Cells, Cells, Cultured (PMID 9277463)
- Dipyridamole inhibits the reaction [Adenosine Triphosphate results in increased apoptotic process], in Pulmonary Artery, Endothelial Cells, Cells, Cultured (PMID 9277463)
